tetrahydrogestrinone
organism not stated, Comparative Toxicogenomics Database, MeSH C479553

Interactions in context:
- tetrahydrogestrinone binds to and results in increased activity of AR protein (PMID 22664790)
